tRNA Charging in Escherichia coli 042
Subsystem of iEC042_1314, a genome-scale metabolic model of Escherichia coli 042. It holds 22 reactions and 23 genes.

- L-Alanine + ATP + TRNA(Ala) → L-Alanyl-tRNA(Ala) + AMP + Diphosphate in the cytosol. Alanyl-tRNA synthetase (EC 6.1.1.7), encoded by alaS. MetaNetX MNXR95701.
- L-Aspartate + ATP + TRNA(Asp) → AMP + L-Aspartyl-tRNA(Asp) + Diphosphate in the cytosol. Aspartyl-tRNA synthetase (EC 6.1.1.12, 6.1.1.23), encoded by aspS. KEGG R05577; MetaNetX MNXR96101.
- ATP + L-Cysteine + TRNA(Cys) → AMP + L-Cysteinyl-tRNA(Cys) + Diphosphate in the cytosol. Cysteinyl-tRNA synthetase (EC 6.1.1.16, 6.1.1.15), encoded by cysS. KEGG R03650; MetaNetX MNXR97018.
- L-Arginine + ATP + TRNA(Arg) → AMP + L-Arginyl-tRNA(Arg) + Diphosphate in the cytosol. Arginyl-tRNA synthetase (EC 6.1.1.19), encoded by argS. KEGG R03646; MetaNetX MNXR95950.
- L-Asparagine + ATP + TRNA Asn → AMP + L-Asparaginyl-tRNA(Asn) + Diphosphate in the cytosol. Asparaginyl-tRNA synthetase (EC 6.1.1.22), encoded by asnS. KEGG R03648; MetaNetX MNXR96064.
- ATP + L-Glutamine + TRNA(Gln) → AMP + L-Glutaminyl-tRNA(Gln) + Diphosphate in the cytosol. Glutaminyl-tRNA synthetase (EC 6.1.1.18), encoded by glnS. KEGG R03652; MetaNetX MNXR100257.
- ATP + Glycine + TRNA(Gly) → AMP + Glycyl-tRNA(Gly) + Diphosphate in the cytosol. Glycyl-tRNA synthetase (EC 6.1.1.14), encoded by glyS and glyQ. KEGG R03654; MetaNetX MNXR100365.
- ATP + L-Histidine + TRNA(His) → AMP + L-Histidyl-tRNA(His) + Diphosphate in the cytosol. Histidyl-tRNA synthetase (EC 6.1.1.21), encoded by hisS. KEGG R03655; MetaNetX MNXR100643.
- ATP + L-Isoleucine + TRNA(Ile) → AMP + L-Isoleucyl-tRNA(Ile) + Diphosphate in the cytosol. Isoleucyl-tRNA synthetase (EC 6.1.1.5), encoded by ileS. KEGG R03656; MetaNetX MNXR100820.
- ATP + L-Leucine + TRNA(Leu) → AMP + L-Leucyl-tRNA(Leu) + Diphosphate in the cytosol. Leucyl-tRNA synthetase (EC 6.1.1.4), encoded by leuS. KEGG R03657; MetaNetX MNXR101053.
- ATP + L-Lysine + TRNA(Lys) → AMP + L-Lysine-tRNA (Lys) + Diphosphate in the cytosol. Lysyl-tRNA synthetase (EC 6.1.1.6), encoded by lysS. KEGG R03658; MetaNetX MNXR101264.
- ATP + L-Methionine + TRNA(Met) → AMP + L-Methionyl-tRNA (Met) + Diphosphate in the cytosol. Methionyl-tRNA synthetase (EC 6.1.1.10), encoded by metG. KEGG R03659; MetaNetX MNXR101488.
- 10-Formyltetrahydrofolate + L-Methionyl-tRNA (Met) → N-Formylmethionyl-tRNA + H+ + 5,6,7,8-Tetrahydrofolate in the cytosol. Methionyl-tRNA formyltransferase (EC 2.1.2.9), encoded by fmt. KEGG R03940; MetaNetX MNXR99604.
- ATP + L-Phenylalanine + TRNA(Phe) → AMP + L-Phenylalanyl-tRNA(Phe) + Diphosphate in the cytosol. Phenylalanyl-tRNA synthetase (EC 6.1.1.20), encoded by pheT and pheS. KEGG R03660; MetaNetX MNXR102634.
- ATP + L-Proline + TRNA(Pro) → AMP + Diphosphate + L-Prolyl-tRNA(Pro) in the cytosol. Prolyl-tRNA synthetase (EC 6.1.1.15), encoded by proS. KEGG R03661; MetaNetX MNXR103208.
- ATP + L-Serine + TRNA(Ser) → AMP + Diphosphate + L-Seryl-tRNA(Ser) in the cytosol. Seryl-tRNA synthetase (EC 6.1.1.11), encoded by serS. KEGG R03662; MetaNetX MNXR104350.
- ATP + L-Serine + TRNA(SeCys) → AMP + Diphosphate + L-Seryl-tRNA(Sec) in the cytosol. Seryl-tRNA synthetase (selenocystein) (EC 6.1.1.11), encoded by serS. MetaNetX MNXR104309.
- Selenophosphate + L-Seryl-tRNA(Sec) → H+ + Phosphate + L-Selenocysteinyl-tRNA(Sec) in the cytosol. Selenocysteine synthase (EC 2.9.1.1), encoded by selA. KEGG R08219; MetaNetX MNXR104314.
- ATP + TRNA(Tyr) + L-Tyrosine → AMP + Diphosphate + L-Tyrosyl-tRNA(Tyr) in the cytosol. Tyrosyl-tRNA synthetase (EC 6.1.1.1), encoded by tyrS. KEGG R02918; MetaNetX MNXR105001.
- ATP + L-Threonine + TRNA(Thr) → AMP + Diphosphate + L-Threonyl-tRNA(Thr) in the cytosol. Threonyl-tRNA synthetase (EC 6.1.1.3), encoded by thrS. KEGG R03663; MetaNetX MNXR104848.
- ATP + TRNA(Val) + L-Valine → AMP + Diphosphate + L-Valyl-tRNA(Val) in the cytosol. Valyl-tRNA synthetase (EC 6.1.1.9), encoded by valS. KEGG R03665; MetaNetX MNXR105186.
- ATP + TRNA(Trp) + L-Tryptophan → AMP + Diphosphate + L-Tryptophanyl-tRNA(Trp) in the cytosol. Tryptophanyl-tRNA synthetase (EC 6.1.1.2), encoded by trpS. KEGG R03664; MetaNetX MNXR104948.

Genes: alaS, aspS, cysS, argS, asnS, fmt, glnS, glyS, glyQ, hisS, ileS, leuS, lysS, metG, pheT, pheS, proS, selA, serS, tyrS, thrS, valS, trpS